# Hepatitis A vaccine inactivated
KEGG drug D08778
Also called: Freeze-dried, inactivated hepatitis A vaccine (JAN); Freeze-dried inactivated tissue cluture hepatitis A vaccine; Havrix (TN); Vaqta (TN); Aimmugen (TN)

[Efficacy]
  Active immunization (hepatitis A)

[Interactions]
  Drug interaction

[Classification]
  Anatomical Therapeutic Chemical (ATC) classification > J ANTIINFECTIVES FOR SYSTEMIC USE > J07 VACCINES > J07B VIRAL VACCINES > J07BC Hepatitis vaccines > J07BC02 Hepatitis A, inactivated, whole virus
  USP drug classification > Immunological Agents > Vaccines > Hepatitis A > Hepatitis A Vaccine, Adult Dosage
  Therapeutic category of drugs in Japan > 6  Agents against pathologic organisms and parasites > 63  Biological preparations > 631  Vaccines > 6313  Viral vaccines

[Comment]
  Therapeutic category: 6313
  ATC code: J07BC02
  Product: D08778<JP/US>

[Cross-references]
  PubChem: 96025461
